Reaction: (Z)-indol-3-ylacetaldehyde oxime (MNXM1106909) + NADP(+) (MNXM5) + H2O (WATER) = IAOx N-oxide (MNXM1107464) + H(+) (MNXM1) + NADPH (MNXM738702)
Mass and charge balanced.

The same reaction in each source database:
- ModelSEED: H2O + NADP + (Z)-3-indoleacetaldoxime = NADPH + 2 H+ + indole-3-acetonitrile oxide

Names: RXN-11413.c

Source identifiers: ModelSEED rxn21795
MetaNetX MNXR176030
